# adhesion defective protein 3
KEGG ortholog K21391
Symbol: ADN3

## Functional classification
  KEGG Orthology (KO) > Not Included in Pathway or Brite > Unclassified: genetic information processing > Transcription

## Genes in model organisms
  Schizosaccharomyces pombe (fission yeast): adn3

## References
  Dodgson J et al. Functional genomics of adhesion, invasion, and mycelial formation in Schizosaccharomyces pombe. Eukaryot Cell 8:1298-306 (2009) PMID:19542312
